Dikicioglu2018 - Genome-scale metabolic model of Saccharomyces cerevisiae including comprehensive iron metabolism network (BioModels MODEL1709260000): beta-Alanine metabolism
Organism: Saccharomyces cerevisiae S288C
3 reactions and 3 genes.
The model assigns no subsystems; reactions are grouped by the KEGG pathway of their KEGG reaction, so a group may be only a fragment of its pathway.

1. Aminobutyraldehyde dehydrogenase
   4-aminobutanal + H2O + NAD -> gamma-aminobutyrate + 2 H+ + NADH  (mitochondrion)
   Genes: ALD4 [YOR374W]
   KEGG R02549

2. pantothenate synthase
   (R)-pantoate + ATP + beta-alanine -> (R)-pantothenate + AMP + diphosphate + H+  (cytoplasm)
   Genes: PAN6 [YIL145C]
   KEGG R02473

3. spermine synthase
   S-adenosylmethioninamine + spermidine -> 5'-S-methyl-5'-thioadenosine + H+ + spermine  (cytoplasm)
   Genes: SPE4 [YLR146C]
   KEGG R02869